CLB3 (SGD:S000002314)
Organism: Saccharomyces cerevisiae S288C
Type: Gene Ontology causal activity model

Annotated activities:
- CLB3 has cyclin-dependent protein serine/threonine kinase regulator activity [PMID 8455600]
- CLB3 acts in G2/M transition of mitotic cell cycle [PMID 1427070]
- CLB3 acts in meiosis II [PMID 18423199]
- CLB3 acts in regulation of mitotic spindle assembly [PMID 8319908]
- CLB3 acts in positive regulation of mitotic spindle pole body separation [PMID 11438663]
Other statements:
- CLB3 (located in cytoplasm) [PMID 12972503]
- CLB3 (located in nucleus) [PMID 22842922]